Variant: CYP4F22 mutation
KEGG variant 126410v1, Homo sapiens
Type: Loss of function
Gene: CYP4F22  ultra-long-chain fatty acid omega-hydroxylase

Variations:
* mutations; OmimVar: 611495

Networks:
* Cornified envelope formation (nt06545)

Diseases:
* Autosomal recessive congenital ichthyosis (H00734)

References:
* Lefevre C et al. Mutations in a new cytochrome P450 gene in lamellar ichthyosis type 3. Hum Mol Genet 15:767-76 (2006) PMID:16436457
